MNXR183092: reaction in the MetaNetX namespace

Reaction: GDP + (Gal)3 (Glc)1 (GlcNAc)1 (LFuc)2 (Cer)1 = GDP-L-fucose + Type IB glycolipid
Not balanced or not checked.

The same reaction in each source database:
- ModelSEED rxn39628: GDP-L-fucose + Type IB glycolipid = GDP + (Gal)3(Glc)1(GlcNAc)1(LFuc)2(Cer)1
